# Dan regulon

Organism: Escherichia coli K-12 MG1655
Source: RegulonDB 14.5
Regulator type: transcription factor
Targets: 4 genes (4 activated, 0 repressed, 0 both)
Sequences: binding site in capitals, flanks in lower case

"DNA-binding protein under anaerobic conditions," Dan , formerly TtdR or YgiP, is an LysR-type transcriptional regulator for L-tartrate fermentation. Dan belongs to the same family of growth phase-specific nucleoid proteins as Fis, Dps, HU, IHF, and H-NS . More specifically, Dan belongs to the group II nucleoid proteins, which include Fis, Rob (CbpB), CbpA, and IciA and show irregular distribution within the nucleoid . Dan may have a functional dichotomy, controlling both the structure and function of the nucleoid . In the presence of L- and meso-tartrate, Dan stimulates expression of the divergently transcribed ttdABT operon, encoding L-tartrate dehydratase and the L-tartrate:succinate antiporter . The ttd pathway for L-tartate fermentation and the dcu pathway for general C4-dicarboxylate metabolism interact at the regulatory level .

Regulated transcription units and genes:
- ttdR (promoter ttdRp): ttdR, DNA-binding transcriptional activator Dan
    activator when bound to L-tartrate; strong evidence (binding of purified proteins). PMID 19661178
- ttdABT (promoter ttdAp, sigma70): ttdA, L(+)-tartrate dehydratase subunit α; ttdB, L(+)-tartrate dehydratase subunit β; ttdT, L-tartrate:succinate antiporter
    activator when bound to L-tartrate, site ttcacgaactGTTAATTacatattcac at -59.0 from the transcription start; strong evidence (binding of purified proteins; a person inferred or reviewed a computer inference of sequence function based on similarity to a consensus sequence.; gene expression analysis). PMID 20156994, 19661178
    activator when bound to L-tartrate, site ttattttcgcGTTGATTcacgaactgt at -74.0 from the transcription start; strong evidence (binding of purified proteins; a person inferred or reviewed a computer inference of sequence function based on similarity to a consensus sequence.; gene expression analysis). PMID 20156994, 19661178
    activator when bound to L-tartrate, site ctggcgcaatATTCATTcttattttcg at -92.0 from the transcription start; strong evidence (binding of purified proteins; a person inferred or reviewed a computer inference of sequence function based on similarity to a consensus sequence.; gene expression analysis). PMID 20156994, 19661178
    activator when bound to L-tartrate, site gataagcgcaGTGTATTtcgcaaaaca at -134.0 from the transcription start; strong evidence (binding of purified proteins; a person inferred or reviewed a computer inference of sequence function based on similarity to a consensus sequence.; gene expression analysis). PMID 20156994, 19661178
    activator when bound to L-tartrate, site attcagcatcGTTAATTatccgcagtt at -163.0 from the transcription start; strong evidence (binding of purified proteins; a person inferred or reviewed a computer inference of sequence function based on similarity to a consensus sequence.; gene expression analysis). PMID 20156994, 19661178

Encoded by: ttdR
Also called: Dan; TtdR; YgiP
Active forms: Dan-L-tartrate DNA-binding transcriptional activator
Effectors that activate it: L-tartrate
